Biosynthesis of Cerebrin 4 in an organism that the file does not name
Subsystem of OptFlux repository model iMA871, a genome-scale metabolic model of an organism that the file does not name. It holds 2 reactions and 1 gene.

- Octadecanoyl-CoA + Phytosphingosine(C20) → Coenzyme A_C21H36N7O16P3S + Cerebrin 1(comp. C) in the cytoplasm. Ceramide synthase (EC 2.3.1.24), encoded by g52868.
- Sphinganine(C18) + Octadecenoyl-CoA_C39H68N7O17P3S → Coenzyme A_C21H36N7O16P3S + Cerebrin 2(comp. B) in the cytoplasm. Ceramide synthase (EC 2.3.1.24), encoded by g52868.